ethyl 5-amino-6,7,8,9-tetrahydro-2-methyl-4-phenylbenzo(1,8)naphthyridine-3-carboxylate
Homo sapiens, Comparative Toxicogenomics Database, MeSH C492670

Effects on cell and tissue processes:
- ethyl 5-amino-6,7,8,9-tetrahydro-2-methyl-4-phenylbenzo(1,8)naphthyridine-3-carboxylate inhibits the reaction [APP protein modified form results in increased apoptotic process], in Neurons, Cell Line, Tumor (PMID 15111641)
